CadR-PbrR regulon
Comamonas testosteroni KF-1, RegPrecise 3

Biological process: Lead resistance; Cadmium resistance
Effector: Lead ion, (Pb2+); Cadmium, ion (Cd2+)
Regulator family: MerR
Regulator locus tag: CtesDRAFT_2651, CtesDRAFT_1759, CtesDRAFT_0051
Regulog: CadR-PbrR - Comamonadaceae
Regulator type: Transcription factor
Regulation mode: activator
Size: 7 genes in 5 operons
Method: comparative genomics reconstruction; positions are relative to the first gene's start codon

Regulated operons:
Operon cadA
  Site: ACTCTATACCAACTACAGGGT at -55 (score 5.8)
  cadA (CtesDRAFT_1695): Lead, cadmium, zinc and mercury transporting ATPase (EC 3.6.3.3)
Operon cadA-lspA
  Site: ACTCTATAGTAGCTATAGGGT at -61 (score 6.3)
  cadA (CtesDRAFT_2650): Lead, cadmium, zinc and mercury transporting ATPase (EC 3.6.3.3)
  lspA (CtesDRAFT_2649): Lipoprotein signal peptidase (EC 3.4.23.36)
Operon pbrR
  Site: ACCCTATAGCTACTATAGAGT at -44 (score 6.3)
  pbrR (CtesDRAFT_2651): Lead resistance transcriptional regulator, MerR family
Operon cadA-lspA
  Site: ACTCTCAATCTGCTTTAGGGT at -150 (score 4.7)
  cadA (CtesDRAFT_1793): Lead, cadmium, zinc and mercury transporting ATPase (EC 3.6.3.3)
  lspA (CtesDRAFT_1792): Lipoprotein signal peptidase (EC 3.4.23.36)
Operon cadA
  Site: ACCTTGAAGTGACTTTATTGT at -34 (score 5)
  cadA (CtesDRAFT_0050): Lead, cadmium, zinc and mercury transporting ATPase (EC 3.6.3.3)
